Voltage-dependent calcium channel gamma-1 subunit (gene CACNG1, UniProt Q08DE1, BMDBP02802)

Organism: Bos taurus
Type: enzyme
General function: Involved in voltage-gated calcium channel activity
Specific function: Regulatory subunit of the voltage-gated calcium channel that gives rise to L-type calcium currents in skeletal muscle. Regulates channel inactivation kinetics.

Associated metabolites:
Calcium